PathWhiz transport with no transporter recorded (Bos taurus)

PE(20:0/20:2(11Z,14Z)): Mitochondrial Inner Membrane => Mitochondrial membrane
PE(20:0/20:2(11Z,14Z)): Endoplasmic Reticulum Membrane => Mitochondrial membrane
PC(20:0/20:2(11Z,14Z)): Endoplasmic Reticulum Membrane <=> Mitochondrial membrane
PE(20:0/20:3(5Z,8Z,11Z)): Mitochondrial Inner Membrane => Mitochondrial membrane
PE(20:0/20:3(5Z,8Z,11Z)): Endoplasmic Reticulum Membrane => Mitochondrial membrane
PC(20:0/20:3(5Z,8Z,11Z)): Endoplasmic Reticulum Membrane <=> Mitochondrial membrane
PE(20:0/20:3(8Z,11Z,14Z)): Mitochondrial Inner Membrane => Mitochondrial membrane
PE(20:0/20:3(8Z,11Z,14Z)): Endoplasmic Reticulum Membrane => Mitochondrial membrane
PC(20:0/20:3(8Z,11Z,14Z)): Endoplasmic Reticulum Membrane <=> Mitochondrial membrane
PE(20:0/20:4(5Z,8Z,11Z,14Z)): Mitochondrial Inner Membrane => Mitochondrial membrane
PE(20:0/20:4(5Z,8Z,11Z,14Z)): Endoplasmic Reticulum Membrane => Mitochondrial membrane
PC(20:0/20:4(5Z,8Z,11Z,14Z)): Endoplasmic Reticulum Membrane <=> Mitochondrial membrane
PE(20:0/20:4(8Z,11Z,14Z,17Z)): Mitochondrial Inner Membrane => Mitochondrial membrane
PE(20:0/20:4(8Z,11Z,14Z,17Z)): Endoplasmic Reticulum Membrane => Mitochondrial membrane
PC(20:0/20:4(8Z,11Z,14Z,17Z)): Endoplasmic Reticulum Membrane <=> Mitochondrial membrane
PE(20:0/20:5(5Z,8Z,11Z,14Z,17Z)): Mitochondrial Inner Membrane => Mitochondrial membrane
PE(20:0/20:5(5Z,8Z,11Z,14Z,17Z)): Endoplasmic Reticulum Membrane => Mitochondrial membrane
PC(20:0/20:5(5Z,8Z,11Z,14Z,17Z)): Endoplasmic Reticulum Membrane <=> Mitochondrial membrane
PE(20:0/22:0): Mitochondrial Inner Membrane => Mitochondrial membrane
PE(20:0/22:0): Endoplasmic Reticulum Membrane => Mitochondrial membrane
PC(20:0/22:0): Endoplasmic Reticulum Membrane <=> Mitochondrial membrane
PE(20:0/22:1(13Z)): Mitochondrial Inner Membrane => Mitochondrial membrane
PE(20:0/22:1(13Z)): Endoplasmic Reticulum Membrane => Mitochondrial membrane
PC(20:0/22:1(13Z)): Endoplasmic Reticulum Membrane <=> Mitochondrial membrane
PE(20:0/22:2(13Z,16Z)): Mitochondrial Inner Membrane => Mitochondrial membrane
PE(20:0/22:2(13Z,16Z)): Endoplasmic Reticulum Membrane => Mitochondrial membrane
PC(20:0/22:2(13Z,16Z)): Endoplasmic Reticulum Membrane <=> Mitochondrial membrane
PE(20:0/22:4(7Z,10Z,13Z,16Z)): Mitochondrial Inner Membrane => Mitochondrial membrane
PE(20:0/22:4(7Z,10Z,13Z,16Z)): Endoplasmic Reticulum Membrane => Mitochondrial membrane
PC(20:0/22:4(7Z,10Z,13Z,16Z)): Endoplasmic Reticulum Membrane <=> Mitochondrial membrane
PE(20:0/22:5(4Z,7Z,10Z,13Z,16Z)): Mitochondrial Inner Membrane => Mitochondrial membrane
PE(20:0/22:5(4Z,7Z,10Z,13Z,16Z)): Endoplasmic Reticulum Membrane => Mitochondrial membrane
PC(20:0/22:5(4Z,7Z,10Z,13Z,16Z)): Endoplasmic Reticulum Membrane <=> Mitochondrial membrane
PE(20:0/22:5(7Z,10Z,13Z,16Z,19Z)): Mitochondrial Inner Membrane => Mitochondrial membrane
PE(20:0/22:5(7Z,10Z,13Z,16Z,19Z)): Endoplasmic Reticulum Membrane => Mitochondrial membrane
PC(20:0/22:5(7Z,10Z,13Z,16Z,19Z)): Endoplasmic Reticulum Membrane <=> Mitochondrial membrane
PE(20:0/22:6(4Z,7Z,10Z,13Z,16Z,19Z)): Mitochondrial Inner Membrane => Mitochondrial membrane
PE(20:0/22:6(4Z,7Z,10Z,13Z,16Z,19Z)): Endoplasmic Reticulum Membrane => Mitochondrial membrane
PC(20:0/22:6(4Z,7Z,10Z,13Z,16Z,19Z)): Endoplasmic Reticulum Membrane <=> Mitochondrial membrane
PE(20:0/24:0): Mitochondrial Inner Membrane => Mitochondrial membrane
PE(20:0/24:0): Endoplasmic Reticulum Membrane => Mitochondrial membrane
PC(20:0/24:0): Endoplasmic Reticulum Membrane <=> Mitochondrial membrane
PE(20:0/24:1(15Z)): Mitochondrial Inner Membrane => Mitochondrial membrane
PE(20:0/24:1(15Z)): Endoplasmic Reticulum Membrane => Mitochondrial membrane
PC(20:0/24:1(15Z)): Endoplasmic Reticulum Membrane <=> Mitochondrial membrane
PE(20:1(11Z)/20:1(11Z)): Mitochondrial Inner Membrane => Mitochondrial membrane
PE(20:1(11Z)/20:1(11Z)): Endoplasmic Reticulum Membrane => Mitochondrial membrane
PC(20:1(11Z)/20:1(11Z)): Endoplasmic Reticulum Membrane <=> Mitochondrial membrane
PE(20:1(11Z)/20:2(11Z,14Z)): Mitochondrial Inner Membrane => Mitochondrial membrane
PE(20:1(11Z)/20:2(11Z,14Z)): Endoplasmic Reticulum Membrane => Mitochondrial membrane
PC(20:1(11Z)/20:2(11Z,14Z)): Endoplasmic Reticulum Membrane <=> Mitochondrial membrane
PE(20:1(11Z)/20:3(5Z,8Z,11Z)): Mitochondrial Inner Membrane => Mitochondrial membrane
PE(20:1(11Z)/20:3(5Z,8Z,11Z)): Endoplasmic Reticulum Membrane => Mitochondrial membrane
PC(20:1(11Z)/20:3(5Z,8Z,11Z)): Endoplasmic Reticulum Membrane <=> Mitochondrial membrane
PE(20:1(11Z)/20:3(8Z,11Z,14Z)): Mitochondrial Inner Membrane => Mitochondrial membrane
PE(20:1(11Z)/20:3(8Z,11Z,14Z)): Endoplasmic Reticulum Membrane => Mitochondrial membrane
PC(20:1(11Z)/20:3(8Z,11Z,14Z)): Endoplasmic Reticulum Membrane <=> Mitochondrial membrane
PE(20:1(11Z)/20:4(5Z,8Z,11Z,14Z)): Mitochondrial Inner Membrane => Mitochondrial membrane
PE(20:1(11Z)/20:4(5Z,8Z,11Z,14Z)): Endoplasmic Reticulum Membrane => Mitochondrial membrane
PC(20:1(11Z)/20:4(5Z,8Z,11Z,14Z)): Endoplasmic Reticulum Membrane <=> Mitochondrial membrane
PE(20:1(11Z)/20:4(8Z,11Z,14Z,17Z)): Mitochondrial Inner Membrane => Mitochondrial membrane
PE(20:1(11Z)/20:4(8Z,11Z,14Z,17Z)): Endoplasmic Reticulum Membrane => Mitochondrial membrane
PC(20:1(11Z)/20:4(8Z,11Z,14Z,17Z)): Endoplasmic Reticulum Membrane <=> Mitochondrial membrane
PE(20:1(11Z)/20:5(5Z,8Z,11Z,14Z,17Z)): Mitochondrial Inner Membrane => Mitochondrial membrane
PE(20:1(11Z)/20:5(5Z,8Z,11Z,14Z,17Z)): Endoplasmic Reticulum Membrane => Mitochondrial membrane
PC(20:1(11Z)/20:5(5Z,8Z,11Z,14Z,17Z)): Endoplasmic Reticulum Membrane <=> Mitochondrial membrane
PE(20:1(11Z)/22:0): Mitochondrial Inner Membrane => Mitochondrial membrane
PE(20:1(11Z)/22:0): Endoplasmic Reticulum Membrane => Mitochondrial membrane
PC(20:1(11Z)/22:0): Endoplasmic Reticulum Membrane <=> Mitochondrial membrane
PE(20:1(11Z)/22:1(13Z)): Mitochondrial Inner Membrane => Mitochondrial membrane
PE(20:1(11Z)/22:1(13Z)): Endoplasmic Reticulum Membrane => Mitochondrial membrane
PC(20:1(11Z)/22:1(13Z)): Endoplasmic Reticulum Membrane <=> Mitochondrial membrane
PE(20:1(11Z)/22:2(13Z,16Z)): Mitochondrial Inner Membrane => Mitochondrial membrane
PE(20:1(11Z)/22:2(13Z,16Z)): Endoplasmic Reticulum Membrane => Mitochondrial membrane
PC(20:1(11Z)/22:2(13Z,16Z)): Endoplasmic Reticulum Membrane <=> Mitochondrial membrane
PE(20:1(11Z)/22:4(7Z,10Z,13Z,16Z)): Mitochondrial Inner Membrane => Mitochondrial membrane
PE(20:1(11Z)/22:4(7Z,10Z,13Z,16Z)): Endoplasmic Reticulum Membrane => Mitochondrial membrane
PC(20:1(11Z)/22:4(7Z,10Z,13Z,16Z)): Endoplasmic Reticulum Membrane <=> Mitochondrial membrane
PE(20:1(11Z)/22:5(4Z,7Z,10Z,13Z,16Z)): Mitochondrial Inner Membrane => Mitochondrial membrane
PE(20:1(11Z)/22:5(4Z,7Z,10Z,13Z,16Z)): Endoplasmic Reticulum Membrane => Mitochondrial membrane
PC(20:1(11Z)/22:5(4Z,7Z,10Z,13Z,16Z)): Endoplasmic Reticulum Membrane <=> Mitochondrial membrane
PE(20:1(11Z)/22:5(7Z,10Z,13Z,16Z,19Z)): Mitochondrial Inner Membrane => Mitochondrial membrane
PE(20:1(11Z)/22:5(7Z,10Z,13Z,16Z,19Z)): Endoplasmic Reticulum Membrane => Mitochondrial membrane
PC(20:1(11Z)/22:5(7Z,10Z,13Z,16Z,19Z)): Endoplasmic Reticulum Membrane <=> Mitochondrial membrane
PE(20:1(11Z)/22:6(4Z,7Z,10Z,13Z,16Z,19Z)): Mitochondrial Inner Membrane => Mitochondrial membrane
PE(20:1(11Z)/22:6(4Z,7Z,10Z,13Z,16Z,19Z)): Endoplasmic Reticulum Membrane => Mitochondrial membrane
PC(20:1(11Z)/22:6(4Z,7Z,10Z,13Z,16Z,19Z)): Endoplasmic Reticulum Membrane <=> Mitochondrial membrane
PE(20:1(11Z)/24:0): Mitochondrial Inner Membrane => Mitochondrial membrane
PE(20:1(11Z)/24:0): Endoplasmic Reticulum Membrane => Mitochondrial membrane
PC(20:1(11Z)/24:0): Endoplasmic Reticulum Membrane <=> Mitochondrial membrane
PE(20:1(11Z)/24:1(15Z)): Mitochondrial Inner Membrane => Mitochondrial membrane
PE(20:1(11Z)/24:1(15Z)): Endoplasmic Reticulum Membrane => Mitochondrial membrane
PC(20:1(11Z)/24:1(15Z)): Endoplasmic Reticulum Membrane <=> Mitochondrial membrane
PE(20:2(11Z,14Z)/20:2(11Z,14Z)): Mitochondrial Inner Membrane => Mitochondrial membrane
PE(20:2(11Z,14Z)/20:2(11Z,14Z)): Endoplasmic Reticulum Membrane => Mitochondrial membrane
PC(20:2(11Z,14Z)/20:2(11Z,14Z)): Endoplasmic Reticulum Membrane <=> Mitochondrial membrane
PE(20:2(11Z,14Z)/20:3(5Z,8Z,11Z)): Mitochondrial Inner Membrane => Mitochondrial membrane
PE(20:2(11Z,14Z)/20:3(5Z,8Z,11Z)): Endoplasmic Reticulum Membrane => Mitochondrial membrane
PC(20:2(11Z,14Z)/20:3(5Z,8Z,11Z)): Endoplasmic Reticulum Membrane <=> Mitochondrial membrane
PE(20:2(11Z,14Z)/20:3(8Z,11Z,14Z)): Mitochondrial Inner Membrane => Mitochondrial membrane
PE(20:2(11Z,14Z)/20:3(8Z,11Z,14Z)): Endoplasmic Reticulum Membrane => Mitochondrial membrane
PC(20:2(11Z,14Z)/20:3(8Z,11Z,14Z)): Endoplasmic Reticulum Membrane <=> Mitochondrial membrane
PE(20:2(11Z,14Z)/20:4(5Z,8Z,11Z,14Z)): Mitochondrial Inner Membrane => Mitochondrial membrane